Pigment biosynthesis in Metarhizium anisopliae (Entomophthora anisopliae)

Class: Pigment biosynthesis

Member: Laccase 1, gene Mlac1, UniProt C3SAH7, EC 1.10.3.-
  Cofactors: Cu cation
  Location: Cell surface
  Function: Laccase; part of the Pks1 gene cluster that mediates the biosynthesis of an anthraquinone derivative pigment that contributes to conidial pigmentation that provides protection from UV radiation, heat and cold stress (PubMed:29958281). The polyketide synthase Pks1 produces 1-acetyl-2,4,6,8-tetrahydroxy-9,10-anthraquinone though condensation of acetyl-CoA with malonyl-CoA (Probable). The dehydratase EthD and the laccase Mlac1 further convert the anthraquinone derivative into the final conidial pigment (Probable) (PubMed:20382249).
  Evidence for the pathway: experimental (PMID:20382249)
